Ortholog: toll-like receptor adapter molecule 1
KEGG ortholog K05842
Symbol: TRIF

## Pathways
- NF-kappa B signaling pathway (map04064)
- Necroptosis (map04217)
- Toll-like receptor signaling pathway (map04620)
- NOD-like receptor signaling pathway (map04621)
- Alcoholic liver disease (map04936)
- Pertussis (map05133)
- Yersinia infection (map05135)
- Chagas disease (map05142)
- Hepatitis C (map05160)
- Hepatitis B (map05161)
- Influenza A (map05164)
- Human papillomavirus infection (map05165)
- Kaposi sarcoma-associated herpesvirus infection (map05167)
- Herpes simplex virus 1 infection (map05168)
- PD-L1 expression and PD-1 checkpoint pathway in cancer (map05235)
- Lipid and atherosclerosis (map05417)

## Diseases
- Infection-induced acute encephalopathy (H02536)

## Genes in model organisms
- Homo sapiens (human): TICAM1
- Mus musculus (house mouse): Ticam1
- Rattus norvegicus (rat): Ticam1
- Danio rerio (zebrafish): ticam1

## References
- Yamamoto M et al. Cutting edge: a novel Toll/IL-1 receptor domain-containing adapter that preferentially activates the IFN-beta promoter in the Toll-like receptor signaling. J Immunol 169:6668-72 (2002) doi:10.4049/jimmunol.169.12.6668
- Oshiumi H et al. TIR-containing adapter molecule (TICAM)-2, a bridging adapter recruiting to toll-like receptor 4 TICAM-1 that induces interferon-beta. J Biol Chem 278:49751-62 (2003) doi:10.1074/jbc.M305820200
